Reaction: diphosphate (MNXM11) + beta-pinacene (MNXM1372176) = (2E,6E,10E)-geranylgeranyl diphosphate (MNXM728266)
Mass and charge balanced.
Compounds:
- diphosphate (MNXM11; chebi:33019), HO7P2, charge -3, SMILES [H]OP(=O)([O-])OP(=O)([O-])[O-]
- beta-pinacene (MNXM1372176; chebi:139494), C20H32, charge 0, SMILES C/C1=C/C=C(/C(C)C)CC/C(C)=C/CC/C(C)=C/CC1
- (2E,6E,10E)-geranylgeranyl diphosphate (MNXM728266; chebi:58756), C20H33O7P2, charge -3, SMILES CC(C)=CCC/C(C)=C/CC/C(C)=C/CC/C(C)=C/COP(=O)([O-])OP(=O)([O-])[O-]

The same reaction in each source database:
- MetaCyc: geranylgeranyl diphosphate => beta-pinacene + diphosphate
- Rhea: (2E,6E,10E)-geranylgeranyl diphosphate = beta-pinacene + diphosphate

Names: beta-pinacene synthase
EC numbers: 4.2.3.200 (beta-pinacene synthase)
Source identifiers: MetaCyc RXN-20045, Rhea 58172
MetaNetX MNXR198392
